# Trem1
Organism: Mus musculus
Protein name: Triggering receptor expressed on myeloid cells 1

Ligands in cell-cell communication lists:
Pglyrp1 (Peptidoglycan recognition protein 1): listed by ConnectomeDB2025, LIANA mouse consensus, NicheNet v1; inferred from the human pair; predicted; PMID 25595774
Cirbp (Cold-inducible RNA-binding protein): listed by ConnectomeDB2025, LIANA mouse consensus; PMID 32027618, 32506691
Hmgb1 (High mobility group protein B1): listed by ConnectomeDB2025; inferred from the human pair; PMID 38203798